MNXR121492: reaction in the MetaNetX namespace

Reaction: NADH (MNXM10) + 3-carboxy-10-(methylsulfanyl)-2-oxodecanoate (MNXM164244) + 3 H(+) (MNXM1) = 3-(7'-Methylthio)heptylmalic acid (MNXM5508) + NAD(+) (MNXM8)
Mass and charge balanced.
Compounds:
- NADH (MNXM10; chebi:57945), C21H27N7O14P2, charge -2, SMILES NC(=O)C1=CN([C@@H]2O[C@H](COP(=O)([O-])OP(=O)([O-])OC[C@H]3O[C@@H](N4C=NC5=C4N=CN=C5N)[C@H](O)[C@@H]3O)[C@@H](O)[C@H]2O)C=CC1
- 3-carboxy-10-(methylsulfanyl)-2-oxodecanoate (MNXM164244; metacycM:CPD-19487), C12H18O5S, charge -2, SMILES CSCCCCCCCC(C(=O)[O-])C(=O)C(=O)[O-]
- H(+) (MNXM1; mnx:PROTON), H, charge 1, SMILES [H+]
- 3-(7'-Methylthio)heptylmalic acid (MNXM5508; chebi:80976), C12H22O5S, charge 0, SMILES CSCCCCCCCC(C(=O)O)C(O)C(=O)O
- NAD(+) (MNXM8; chebi:57540), C21H26N7O14P2, charge -1, SMILES NC(=O)C1=CC=C[N+]([C@@H]2O[C@H](COP(=O)([O-])OP(=O)([O-])OC[C@H]3O[C@@H](N4C=NC5=C4N=CN=C5N)[C@H](O)[C@@H]3O)[C@@H](O)[C@H]2O)=C1

The same reaction in each source database:
- MetaCyc RXN-18200: 3-[(7'-methylsulfanyl)heptyl]malate + NAD+ <=> 3-carboxy-10-(methylsulfanyl)-2-oxodecanoate + NADH + H+
- ModelSEED rxn41195: NAD + 3-(7'-Methylthio)heptylmalate = NADH + H+ + 3-carboxy-10-(methylsulfanyl)-2-oxodecanoate
